CellML model, repository ModelEngineering/ExplorerSB: Hyperpolarization-Activated Graded Persistent Activity in the Prefrontal Cortex

Publication: PMID 18474856

This model runs in PCEnv and is based off the NEURON code for this paper. The units are continuous throughout but the model does not recreate the published results. It utilizes DAE solving techniques and advances in these could result in better output.
Abstract: We describe a phenomenon of hyperpolarization-activated graded persistent activity (HAGPA) in prefrontal cortex neurons. Successive hyperpolarizing pulses induced increasingly higher rates of tonic firing that remained stable for tens of seconds, allowing the neuron to retain a memory of the previous history of stimulation. This phenomenon occurred at the cellular level and in the absence of neuromodulators. Neurons with HAGPA had a sag during hyperpolarization, and blocking h-current eliminated the sag and prevented HAGPA, suggesting that the activation of this hyperpolarization-activated cationic current was necessary for the occurrence of the phenomenon. A single-neuron biophysical model including h-current modulation by intracellular calcium was able to display HAGPA. This form of neuronal memory not only allows the transformation of inhibition into an increase of firing rate, but also endows neurons with a mechanism to compute the properties of successive inputs into persistent activity, thus solving a difficult computational problem.
The original paper reference is cited below:
Hyperpolarization-Activated Graded Persistent Activity in the Prefrontal Cortex, Milena Winograd, Alain Destexhe, Maria V. Sanchez-Vives, 2008, Proceedings of the National Academy of the Sciences of the United States of America, 105, 7298-7303. PubMed ID: 18474856

Component membrane
  values: V = -70 millivolt, V_T = -55 millivolt, V_S = 0 millivolt, C_m = 0.001 mF per cm squared, F = 96489 coulomb per mole, R = 8.314 joule per mole per kelvin, T = 296.65 kelvin
  d(V)/dtime = 0.001 * (I_app + -I_leak - I_Na - I_KD - I_KM - I_CaL - I_h) / C_m
Component stimulus_protocol
  values: i_stimStart = 5 second, i_stimEnd = 9 second, i_stimAmplitude = -0.3 milliampere per cm squared, period = 9 second
  tau = time - period * floor(time / period)
  I_app = {i_stimAmplitude if tau >= i_stimStart and tau <= i_stimEnd; otherwise 0}
Component I_leak
  values: g_leak = 1 millisiemens per cm squared, E_leak = -70 millivolt
  I_leak = 1000 * g_leak * (V - E_leak)
Component I_Na
  values: g_Na = 70 millisiemens per cm squared, E_Na = 50 millivolt
  I_Na = 1000 * g_Na * m^3 * h * (V - E_Na)
Component Na_m_gate
  values: m = 0
  alpha = {0.32 * 4 * (1 - (13 + V_T - V) / (2 * 4)) if abs((13 + V_T - V) / 4) < 1e-06; otherwise 0.32 * (13 + V_T - V) / (exp((13 + V_T - V) / 4) - 1)}
  beta = {(-0.28) * 5 * (1 - (-(V - V_T - 40)) / (2 * 5)) if abs((-(V - V_T - 40)) / 5) < 1e-06; otherwise (-0.28) * (V - V_T - 40) / (exp((-(V - V_T - 40)) / 5) - 1)}
  tau_m = 1 / (alpha + beta)
  m_inf = alpha / (alpha + beta)
  d(m)/dtime = (m_inf - m) / tau_m
Component Na_h_gate
  values: h = 0
  alpha_h = 0.128 * exp((17 + V_T + V_S - V) / 18)
  beta_h = 4 / (1 + exp((40 + V_S + V_T - V) / 5))
  tau_h = 1 / (alpha_h + beta_h)
  h_inf = alpha_h / (alpha_h + beta_h)
  d(h)/dtime = (h_inf - h) / tau_h
Component I_KD
  values: g_KD = 7 millisiemens per cm squared, E_K = -95 millivolt
  I_KD = 1000 * g_KD * n^4 * (V - E_K)
Component KD_n_gate
  values: n = 0
  alpha_n = {(-0.032) * 5 * (1 - (V - V_T - 15) / (2 * 5)) if abs((V - V_T - 15) / 5) < 1e-06; otherwise (-0.032) * (V - V_T - 15) / (exp((V - V_T - 15) / 5) - 1)}
  beta_n = {0.5 * 40 * (1 + (V - V_T - 10) / (2 * 40)) if abs((-(V - V_T - 10)) / 40) < 1e-06; otherwise 0.5 * (-(V - V_T - 10)) / (exp((-(V - V_T - 10)) / 40) - 1)}
  tau_n = 1 / (alpha_n + beta_n)
  n_inf = alpha_n / (alpha_n + beta_n)
  d(n)/dtime = (n_inf - n) / tau_n
Component I_KM
  values: g_KM = 0.004 millisiemens per cm squared
  I_KM = 1000 * g_KM * p * (V - E_K)
Component KM_p_gate
  values: p = 0, tau_max = 4 second
  p_inf = {1 / (1 + exp((-(V + 35)) / 10)) if (-(V + 35)) / 10 < 25 and (-(V + 35)) / 10 > -25; otherwise 1}
  tau_p = {tau_max / (3.3 * exp((V + 35) / 20) + exp((-(V + 35)) / 20)) if (V + 35) / 20 < 25 and (V + 35) / 20 > -25; otherwise 1}
  d(p)/dtime = (p_inf - p) / tau_p
Component I_CaL
  values: P_Ca = 0.000276 cm per second
  I_CaL = 1000 * P_Ca * q^2 * G
Component CaL_q_gate
  values: q = 0.00247262
  alpha_q = 6.32 / (1 + exp((-(V - 5)) / 13.89))
  beta_q = {0.02 * (5.36 + (1.31 - V) / 2) if abs((1.31 - V) / 5.36) < 1e-06; otherwise 0.02 * (1.31 - V) / (1 - exp((V - 1.31) / 5.36))}
  tau_q = 1 / (alpha_q + beta_q)
  q_inf = 1 / (1 + exp((V + 10) / (-10)))
  d(q)/dtime = (q_inf - q) / tau_q
Component G_nonlin
  values: Z = 2, Ca_o = 2 mM
  G = Z^2 * F^2 * 0.001 * V / (R * T) * 1e-06 * (Ca_i - Ca_o * exp(Z * F * 0.001 * V / (R * T))) / (1 - exp(0.001 * Z * F * V / (R * T)))
Component dCa_i_dt
  values: Ca_i = 0.0001 mM, Ca_inf = 0.0001 mM, tau_r = 0.017 second, d = 0.0001 centimeter, k = 0.1 fixer
  drive_channel = k * I_CaL / (2 * F * d)
  d(Ca_i)/dtime = {(Ca_inf - Ca_i) / tau_r if drive_channel <= 0; otherwise drive_channel + (Ca_inf - Ca_i) / tau_r}
Component I_h
  values: E_h = -20 millivolt, g_hbar = 0.02 millisiemens per cm squared, cac = 0.006 mM, V_S = 0 millivolt, g_inc = 2
  m = o_1 + g_inc + o_2
  I_h = 1000 * g_hbar * m * (V - E_h)
Component kinetic
  p_0 = p_1 * k_2 / k_1Ca
  p_1 = 1 - p_0
  c_1 = beta / alpha * o_1
  o_1 = k_4 / k_3p * o_2
  o_2 = 1 - c_1 - o_1
Component rate_constants
  values: k_2 = 0.1 per second, P_c = 0.01, k_4 = 1 per second, n_Ca = 4, n_exp = 1, p_C = 0.01, Ca_c = 0.006 mM, tau_m = 0.02 second
  h_inf = 1 / (1 + exp((V + 75 - V_S) / 5.5))
  tau_s = tau_m + 1000 / (exp((V + 71.55 - V_S) / 14.2) + exp((-(V + 89 - V_S)) / 11.6))
  alpha = h_inf / tau_s
  beta = (1 - h_inf) / tau_s
  k_1Ca = k_2 * (Ca_i / Ca_c)^n_Ca
  k_3p = k_4 * (p_1 / p_C)^n_exp